MNXR202849: reaction in the MetaNetX namespace

Reaction: S-adenosyl-L-homocysteine + a 5'-end (N(7)-methyl 5'-triphosphoguanosine)-ribonucleoside in snoRNA = S-adenosyl-L-methionine + a 5'-end (5'-triphosphoguanosine)-ribonucleoside in snoRNA
Not balanced or not checked.
Compounds:
- S-adenosyl-L-homocysteine (MNXM1102167; chebi:57856), C14H20N6O5S, charge 0, SMILES NC1=NC=NC2=C1N=CN2[C@@H]1O[C@H](CSCC[C@H]([NH3+])C(=O)[O-])[C@@H](O)[C@H]1O
- a 5'-end (N(7)-methyl 5'-triphosphoguanosine)-ribonucleoside in snoRNA (MNXM1563439; rheaG:19086)
- S-adenosyl-L-methionine (MNXM1363767; chebi:59789), C15H23N6O5S, charge 1, SMILES C[S+](CC[C@H]([NH3+])C(=O)[O-])C[C@H]1O[C@@H](N2C=NC3=C2N=CN=C3N)[C@H](O)[C@@H]1O
- a 5'-end (5'-triphosphoguanosine)-ribonucleoside in snoRNA (MNXM1563445; rheaG:19099)

The same reaction in each source database:
- Rhea 78515: a 5'-end (5'-triphosphoguanosine)-ribonucleoside in snoRNA + S-adenosyl-L-methionine = a 5'-end (N(7)-methyl 5'-triphosphoguanosine)-ribonucleoside in snoRNA + S-adenosyl-L-homocysteine
